5-hydroxydiclofenac
organism not stated, Comparative Toxicogenomics Database, MeSH C117715

Interactions in context:
- CYP3A4 protein results in increased abundance of 5-hydroxydiclofenac (PMID 24552538)
